A pathway curated in 5 organisms.

Members:
- 6-oxocyclohex-1-ene-1-carbonyl-CoA hydrolase (EC 3.7.1.21), 3 proteins: 6-oxocyclohex-1-ene-1-carbonyl-CoA + 2 H2O = 3-hydroxy-6-carboxyhexanoyl-CoA + H(+)
- Glutaryl-CoA dehydrogenase (EC 1.3.99.32), 1 protein: glutaryl-CoA + A = (2E)-glutaconyl-CoA + AH2
- Cyclohexa-1,5-dienecarbonyl-CoA hydratase (EC 4.2.1.100), 1 protein: cyclohexa-1,5-diene-1-carbonyl-CoA + H2O = 6-hydroxycyclohex-1-ene-1-carbonyl-CoA
- 6-hydroxycyclohex-1-ene-1-carbonyl-CoA dehydrogenase (EC 1.1.1.368), 1 protein: 6-hydroxycyclohex-1-ene-1-carbonyl-CoA + NAD(+) = 6-oxocyclohex-1-ene-1-carbonyl-CoA + NADH + H(+)
- Benzyl alcohol O-benzoyltransferase (EC 2.3.1.196, 2.3.1.-, 2.3.1.224), 1 protein: benzyl alcohol + benzoyl-CoA = benzyl benzoate + CoA; benzyl alcohol + acetyl-CoA = benzyl acetate + CoA; 3-hydroxybenzyl alcohol + acetyl-CoA = 3-hydroxy-benzyl acetate + CoA; 3-hydroxybenzyl alcohol + benzoyl-CoA = 3-hydroxy-benzyl benzoate + CoA; 2-phenylethanol + benzoyl-CoA = phenethyl benzoate + CoA; (3Z)-hex-3-en-1-ol + benzoyl-CoA = (3Z)-hex-3-en-1-yl benzoate + CoA; (2E)-geraniol + acetyl-CoA = (2E)-geranyl acetate + CoA; butan-1-ol + benzoyl-CoA = butyl benzoate + CoA; (2E)-geraniol + benzoyl-CoA = (2E)-geranyl benzoate + CoA; octan-1-ol + benzoyl-CoA = octyl benzoate + CoA

Pathway: benzoyl-CoA degradation (aromatic compound metabolism).
